Compound: Doronine
KEGG compound C10286
Also called: 4,8-Secosenecionan-8,11,16-trione, 15,20-dihydro-12-(acetyloxy)-20-chloro-15-hydroxy-4-methyl-

Properties:
* Formula: C21H30ClNO8
* Exact mass: 459.1660
* Mol weight: 459.92

Classification:
* Phytochemical compounds > Alkaloids > Alkaloids derived from ornithine > Pyrrolizidine alkaloids

Cross-references:
* CAS: 60367-00-2
* PubChem: 12472
* ChEBI: 4701
* KNApSAcK: C00002084
* NIKKAJI: J2.772.993B
